miR-34
Type: microRNA
Organism: Homo sapiens
Identifier: URS000033F823_9606

Curated causal relations that act on it:
- SPI1 (Transcription factor PU.1) increases the expression of miR-34 (microRNA) by transcriptional regulation (indirect).
  Evidence (PMID 21986534; Mus musculus): We revealed that TNFα treatment results in the up-regulation of miR-155 through the NFκB pathway in 3T3-L1 cells.